MNXR171542: RXN-8055.c

Reaction: (11R)-dihydroartemisinate (MNXM11368) + 2 H(+) (MNXM1) + NADPH (MNXM738702) = NADP(+) (MNXM5) + (11R)-dihydroartemisinic aldehyde (MNXM9378) + H2O (WATER)
Mass and charge balanced.
Compounds:
- (11R)-dihydroartemisinate (MNXM11368; chebi:143905), C15H23O2, charge -1, SMILES CC1=C[C@H]2[C@@H](CC1)[C@H](C)CC[C@H]2[C@@H](C)C(=O)[O-]
- H(+) (MNXM1; mnx:PROTON), H, charge 1, SMILES [H+]
- NADPH (MNXM738702; chebi:57783), C21H26N7O17P3, charge -4, SMILES NC(=O)C1=CN([C@@H]2O[C@H](COP(=O)([O-])OP(=O)([O-])OC[C@H]3O[C@@H](N4C=NC5=C4N=CN=C5N)[C@H](OP(=O)([O-])[O-])[C@@H]3O)[C@@H](O)[C@H]2O)C=CC1
- NADP(+) (MNXM5; chebi:58349), C21H25N7O17P3, charge -3, SMILES NC(=O)C1=CC=C[N+]([C@@H]2O[C@H](COP(=O)([O-])OP(=O)([O-])OC[C@H]3O[C@@H](N4C=NC5=C4N=CN=C5N)[C@H](OP(=O)([O-])[O-])[C@@H]3O)[C@@H](O)[C@H]2O)=C1
- (11R)-dihydroartemisinic aldehyde (MNXM9378; chebi:64691), C15H24O, charge 0, SMILES CC1=C[C@H]2[C@@H](CC1)[C@H](C)CC[C@H]2[C@@H](C)C=O
- H2O (WATER; mnx:WATER), H2O, charge 0, SMILES [H]O[H]
EC numbers: 1.2.1.-

The same reaction in each source database:
- Rhea 60684: (11R)-dihydroartemisinic aldehyde + NADP(+) + H2O = (11R)-dihydroartemisinate + NADPH + 2 H(+)
- ModelSEED rxn24584 (RXN-8055.c): H2O + NADP + (11R)-dihydroartemisinic aldehyde = NADPH + 2 H+ + dihydroarteannuic acid
